Map illustrating patient pathway for Royal Brompton Hospital
Managing patient pathways to achieve lung cancer waiting time targets: mixed methods study. Hugh Ip, et al. JRSM Short Rep. 2012 Oct;3(10):69. PMC3499958, F2
